Curated chemical-gene interactions, Comparative Toxicogenomics Database (part 7 of 8)
Organism: Homo sapiens

- Finasteride inhibits the reaction [the compound results in increased secretion of TGFB1 protein] (PMID 39922549)
- [the compound co-treated with Calcitriol] results in increased expression of TGFB2 mRNA (PMID 21592394)
- [the compound co-treated with Calcitriol] results in increased expression of TGFB3 mRNA (PMID 21592394)
- [the compound co-treated with Calcitriol] results in increased expression of TGFBR2 mRNA (PMID 21592394)
- [the compound co-treated with Calcitriol] results in increased expression of TGM2 mRNA (PMID 21592394)
- [the compound co-treated with Calcitriol] results in decreased expression of TGM3 mRNA (PMID 21592394)
- [the compound co-treated with Calcitriol] results in decreased expression of TGM4 mRNA (PMID 21592394)
- [the compound co-treated with Calcitriol] results in decreased expression of THOC1 mRNA (PMID 21592394)
- [the compound co-treated with Calcitriol] results in decreased expression of TICRR mRNA (PMID 21592394)
- [the compound co-treated with Calcitriol] results in decreased expression of TIMM21 mRNA (PMID 21592394)
- [the compound co-treated with Calcitriol] results in increased expression of TIPARP mRNA (PMID 21592394)
- [the compound co-treated with Calcitriol] results in increased expression of TJP3 mRNA (PMID 21592394)
- [the compound co-treated with Calcitriol] results in decreased expression of TK1 mRNA (PMID 21592394)
- [the compound co-treated with Calcitriol] results in increased expression of TLCD4 mRNA (PMID 21592394)
- [the compound co-treated with Calcitriol] results in increased expression of TLR3 mRNA (PMID 21592394)
- [the compound co-treated with Calcitriol] results in decreased expression of TM4SF1 mRNA (PMID 21592394)
- [the compound co-treated with Calcitriol] results in increased expression of TMC4 mRNA (PMID 21592394)
- [the compound co-treated with Calcitriol] results in increased expression of TMC6 mRNA (PMID 21592394)
- [the compound co-treated with Calcitriol] results in increased expression of TMCC3 mRNA (PMID 21592394)
- [the compound co-treated with Calcitriol] results in increased expression of TMEM100 mRNA (PMID 21592394)
- [the compound co-treated with Calcitriol] results in increased expression of TMEM102 mRNA (PMID 21592394)
- [the compound co-treated with Calcitriol] results in increased expression of TMEM106B mRNA (PMID 21592394)
- [the compound co-treated with Calcitriol] results in decreased expression of TMEM107 mRNA (PMID 21592394)
- [the compound co-treated with Calcitriol] results in increased expression of TMEM121B mRNA (PMID 21592394)
- [the compound co-treated with Calcitriol] results in decreased expression of TMEM201 mRNA (PMID 21592394)
- [the compound co-treated with Calcitriol] results in increased expression of TMEM37 mRNA (PMID 21592394)
- [the compound co-treated with Calcitriol] results in increased expression of TMEM79 mRNA (PMID 21592394)
- [the compound co-treated with Calcitriol] results in increased expression of TMEM87B mRNA (PMID 21592394)
- [the compound co-treated with Calcitriol] results in decreased expression of TMPO mRNA (PMID 21592394)
- [the compound co-treated with Calcitriol] results in decreased expression of TMPRSS11E mRNA (PMID 21592394)
- 6-formylindolo(3,2-b)carbazole inhibits the reaction [the compound results in increased expression of TMPRSS2 mRNA] (PMID 31586605)
- Flutamide inhibits the reaction [the compound results in increased expression of TMPRSS2 mRNA] (PMID 31586605)
- [the compound co-treated with Calcitriol] results in increased expression of TMPRSS2 mRNA (PMID 21592394)
- [the compound co-treated with Calcitriol] results in decreased expression of TMSB15A mRNA (PMID 21592394)
- [the compound co-treated with Calcitriol] results in decreased expression of TMT1A mRNA (PMID 21592394)
- [Lipopolysaccharides co-treated with the compound] results in increased secretion of TNF protein (PMID 27239218)
- [the compound co-treated with Calcitriol] results in increased expression of TNF mRNA (PMID 21592394)
- [the compound co-treated with Calcitriol] results in increased expression of TNFAIP3 mRNA (PMID 21592394)
- [the compound co-treated with Calcitriol] results in increased expression of TNFRSF12A mRNA (PMID 21592394)
- [the compound co-treated with Calcitriol] results in increased expression of TNFSF13 mRNA (PMID 21592394)
- [the compound co-treated with Calcitriol] results in increased expression of TNFSF15 mRNA (PMID 21592394)
- [the compound co-treated with Calcitriol] results in decreased expression of TONSL mRNA (PMID 21592394)
- [the compound co-treated with Calcitriol] results in decreased expression of TOP2A mRNA (PMID 21592394)
- [the compound co-treated with Calcitriol] results in increased expression of TOP6BL mRNA (PMID 21592394)
- [the compound co-treated with Calcitriol] results in decreased expression of TOPBP1 mRNA (PMID 21592394)
- [the compound co-treated with Calcitriol] results in increased expression of TOR1AIP1 mRNA (PMID 21592394)
- [the compound co-treated with Calcitriol] results in increased expression of TOR1AIP2 mRNA (PMID 21592394)
- [the compound co-treated with Calcitriol] results in increased expression of TOX3 mRNA (PMID 21592394)
- [the compound co-treated with gingerol] results in increased expression of TP53 protein (PMID 18030663)
- [the compound co-treated with Calcitriol] results in increased expression of TP53INP2 mRNA (PMID 21592394)
- [the compound co-treated with Calcitriol] results in increased expression of TPBG mRNA (PMID 21592394)
- [the compound co-treated with Calcitriol] results in increased expression of TPD52L1 mRNA (PMID 21592394)
- [the compound co-treated with Calcitriol] results in decreased expression of TPX2 mRNA (PMID 21592394)
- [the compound co-treated with Calcitriol] results in decreased expression of TRAIP mRNA (PMID 21592394)
- [the compound co-treated with Calcitriol] results in increased expression of TRANK1 mRNA (PMID 21592394)
- [the compound co-treated with Calcitriol] results in decreased expression of TREX1 mRNA (PMID 21592394)
- [the compound co-treated with Calcitriol] results in increased expression of TRIM13 mRNA (PMID 21592394)
- [the compound co-treated with Calcitriol] results in increased expression of TRIM38 mRNA (PMID 21592394)
- [the compound co-treated with Calcitriol] results in increased expression of TRIM48 mRNA (PMID 21592394)
- [the compound co-treated with Calcitriol] results in increased expression of TRIM56 mRNA (PMID 21592394)
- [the compound co-treated with Calcitriol] results in decreased expression of TRIM59 mRNA (PMID 21592394)
- [the compound co-treated with Calcitriol] results in decreased expression of TRIP13 mRNA (PMID 21592394)
- [the compound co-treated with Calcitriol] results in decreased expression of TROAP mRNA (PMID 21592394)
- the compound affects the reaction [Calcitriol results in increased expression of TRPV6 mRNA] (PMID 21592394)
- [the compound co-treated with Calcitriol] results in increased expression of TRPV6 mRNA (PMID 21592394)
- [the compound co-treated with Calcitriol] results in increased expression of TSKU mRNA (PMID 21592394)
- [the compound co-treated with Calcitriol] results in increased expression of TSPAN31 mRNA (PMID 21592394)
- [the compound co-treated with Calcitriol] results in increased expression of TTC39A mRNA (PMID 21592394)
- [the compound co-treated with Calcitriol] results in increased expression of TTC39C mRNA (PMID 21592394)
- [the compound co-treated with Calcitriol] results in decreased expression of TTK mRNA (PMID 21592394)
- [the compound co-treated with Calcitriol] results in decreased expression of TUB mRNA (PMID 21592394)
- [the compound co-treated with Calcitriol] results in increased expression of TUBA2 mRNA (PMID 21592394)
- [the compound co-treated with Calcitriol] results in increased expression of TUBA3D mRNA (PMID 21592394)
- [the compound co-treated with Calcitriol] results in increased expression of TUBB6 mRNA (PMID 21592394)
- [the compound co-treated with Calcitriol] results in increased expression of TYMP mRNA (PMID 21592394)
- [the compound co-treated with Calcitriol] results in decreased expression of TYMS mRNA (PMID 21592394)
- [the compound co-treated with Calcitriol] results in decreased expression of TYMSOS mRNA (PMID 21592394)
- [the compound co-treated with Calcitriol] results in decreased expression of UBE2C mRNA (PMID 21592394)
- [the compound co-treated with Calcitriol] results in decreased expression of UBE2T mRNA (PMID 21592394)
- [the compound co-treated with Calcitriol] results in decreased expression of UBE3D mRNA (PMID 21592394)
- [the compound co-treated with Calcitriol] results in decreased expression of UBR7 mRNA (PMID 21592394)
- [the compound co-treated with Calcitriol] results in increased expression of UBTD1 mRNA (PMID 21592394)
- [the compound co-treated with Calcitriol] results in decreased expression of UCK2 mRNA (PMID 21592394)
- [the compound co-treated with Calcitriol] results in increased expression of UGT1A1 mRNA (PMID 21592394)
- [the compound co-treated with Calcitriol] results in decreased expression of UGT2B15 mRNA (PMID 21592394)
- UGT2B15 protein results in increased metabolism of the compound (PMID 7835232)
- [the compound co-treated with Calcitriol] results in decreased expression of UGT2B17 mRNA (PMID 21592394)
- UGT2B17 protein results in increased metabolism of the compound (PMID 8798464)
- alpha-terpineol inhibits the reaction [the compound results in increased expression of UGT2B28 mRNA] (PMID 31393563)
- Flutamide inhibits the reaction [the compound results in increased expression of UGT2B28 mRNA] (PMID 31393563)
- lavender oil inhibits the reaction [the compound results in increased expression of UGT2B28 mRNA] (PMID 31393563)
- linalool inhibits the reaction [the compound results in increased expression of UGT2B28 mRNA] (PMID 31393563)
- linalyl acetate inhibits the reaction [the compound results in increased expression of UGT2B28 mRNA] (PMID 31393563)
- Tea Tree Oil inhibits the reaction [the compound results in increased expression of UGT2B28 mRNA] (PMID 31393563)
- terpinenol-4 inhibits the reaction [the compound results in increased expression of UGT2B28 mRNA] (PMID 31393563)
- [the compound co-treated with Calcitriol] results in decreased expression of UHRF1 mRNA (PMID 21592394)
- [the compound co-treated with Calcitriol] results in decreased expression of UNG mRNA (PMID 21592394)
- [the compound co-treated with Calcitriol] results in decreased expression of URB2 mRNA (PMID 21592394)
- [the compound co-treated with Calcitriol] results in decreased expression of USP1 mRNA (PMID 21592394)
- [the compound co-treated with Calcitriol] results in increased expression of VAMP5 mRNA (PMID 21592394)
- [the compound co-treated with Calcitriol] results in increased expression of VIM mRNA (PMID 21592394)
- [the compound co-treated with Calcitriol] results in decreased expression of VPS13A mRNA (PMID 21592394)
- [the compound co-treated with Calcitriol] results in decreased expression of VRK1 mRNA (PMID 21592394)
- [the compound co-treated with Calcitriol] results in increased expression of VSTM2L mRNA (PMID 21592394)
- [the compound co-treated with Calcitriol] results in increased expression of VWA5A mRNA (PMID 21592394)
- [the compound co-treated with Calcitriol] results in increased expression of WBP1L mRNA (PMID 21592394)
- [the compound co-treated with Calcitriol] results in increased expression of WDFY2 mRNA (PMID 21592394)
- [the compound co-treated with Calcitriol] results in decreased expression of WDHD1 mRNA (PMID 21592394)
- [the compound co-treated with Calcitriol] results in decreased expression of WDR62 mRNA (PMID 21592394)
- [the compound co-treated with Calcitriol] results in decreased expression of WDR76 mRNA (PMID 21592394)
- [the compound co-treated with Calcitriol] results in increased expression of WIPI1 mRNA (PMID 21592394)
- [the compound co-treated with Calcitriol] results in increased expression of WNT7B mRNA (PMID 21592394)
- [the compound co-treated with Calcitriol] results in increased expression of WNT9A mRNA (PMID 21592394)
- [the compound co-treated with Calcitriol] results in decreased expression of WRAP53 mRNA (PMID 21592394)
- [the compound co-treated with Calcitriol] results in increased expression of WSB1 mRNA (PMID 21592394)
- [the compound co-treated with Calcitriol] results in increased expression of XKR5 mRNA (PMID 21592394)
- [the compound co-treated with Calcitriol] results in decreased expression of XRCC2 mRNA (PMID 21592394)
- [the compound co-treated with Calcitriol] results in decreased expression of XRCC3 mRNA (PMID 21592394)
- [the compound co-treated with Calcitriol] results in increased expression of ZFP36 mRNA (PMID 21592394)
- [the compound co-treated with Calcitriol] results in decreased expression of ZGRF1 mRNA (PMID 21592394)
- [the compound co-treated with Calcitriol] results in increased expression of ZNF165 mRNA (PMID 21592394)
- [the compound co-treated with Calcitriol] results in decreased expression of ZNF324B mRNA (PMID 21592394)
- [the compound co-treated with Calcitriol] results in decreased expression of ZNF367 mRNA (PMID 21592394)
- [the compound co-treated with Calcitriol] results in increased expression of ZNF462 mRNA (PMID 21592394)
- [the compound co-treated with Calcitriol] results in decreased expression of ZNF530 mRNA (PMID 21592394)
- [the compound co-treated with Calcitriol] results in decreased expression of ZNF551 mRNA (PMID 21592394)
- [the compound co-treated with Calcitriol] results in decreased expression of ZNF695 mRNA (PMID 21592394)
- [the compound co-treated with Calcitriol] results in decreased expression of ZNF718 mRNA (PMID 21592394)
- [the compound co-treated with Calcitriol] results in decreased expression of ZWILCH mRNA (PMID 21592394)
- [the compound co-treated with Calcitriol] results in decreased expression of ZWINT mRNA (PMID 21592394)
- [the compound co-treated with Calcitriol] results in increased expression of ZYX mRNA (PMID 21592394)

Effects on cell and tissue processes:
- the compound results in increased activation of protein kinase B activity, in Prostate, Cell Line, Tumor (PMID 28163245)
- [Erythromycin results in decreased androgen catabolic process] which results in decreased hydroxylation of the compound, in Microsomes, Liver (PMID 31102695)
- [Ketoconazole results in decreased androgen catabolic process] which results in increased hydroxylation of the compound, in Microsomes, Liver (PMID 31102695)
- [Ketoconazole results in decreased androgen catabolic process] which results in increased hydroxylation of the compound, in Intestines, Microsomes (PMID 31102695)
- [plastochromanol 8 results in decreased androgen catabolic process] which results in increased hydroxylation of the compound, in Microsomes, Liver (PMID 31102695)
- [plastochromanol 8 results in decreased androgen catabolic process] which results in increased hydroxylation of the compound, in Intestines, Microsomes (PMID 31102695)
- [tocotrienol, alpha results in decreased androgen catabolic process] which results in increased hydroxylation of the compound, in Microsomes, Liver (PMID 31102695)
- [tocotrienol, alpha results in decreased androgen catabolic process] which results in increased hydroxylation of the compound, in Intestines, Microsomes (PMID 31102695)
- [tocotrienol, delta results in decreased androgen catabolic process] which results in increased hydroxylation of the compound, in Microsomes, Liver (PMID 31102695)
- [tocotrienol, delta results in decreased androgen catabolic process] which results in increased hydroxylation of the compound, in Intestines, Microsomes (PMID 31102695)
- [Tocotrienols results in decreased androgen catabolic process] which results in increased hydroxylation of the compound, in Microsomes, Liver (PMID 31102695)
- [Tocotrienols results in decreased androgen catabolic process] which results in increased hydroxylation of the compound, in Intestines, Microsomes (PMID 31102695)
- [5-bromotryptamine analog results in decreased androgen metabolic process] which results in decreased metabolism of the compound, in Microsomes, Liver (PMID 26599973)
- [5-chlorotryptamine analog results in decreased androgen metabolic process] which results in decreased metabolism of the compound, in Microsomes, Liver (PMID 26599973)
- [5-fluoro-alpha-methyltryptamine analog results in decreased androgen metabolic process] which results in decreased metabolism of the compound, in Microsomes, Liver (PMID 26599973)
- [5-fluorotryptamine analog results in decreased androgen metabolic process] which results in decreased metabolism of the compound, in Microsomes, Liver (PMID 26599973)
- [5-methoxy-N,N-diisopropyltryptamine analog results in decreased androgen metabolic process] which results in decreased metabolism of the compound, in Microsomes, Liver (PMID 26599973)
- [5-methyltryptamine analog results in decreased androgen metabolic process] which results in decreased metabolism of the compound, in Microsomes, Liver (PMID 26599973)
- [7-methyltryptamine analog results in decreased androgen metabolic process] which results in decreased metabolism of the compound, in Microsomes, Liver (PMID 26599973)
- [Clarithromycin results in decreased androgen metabolic process] which results in decreased metabolism of the compound, in Microsomes, Liver (PMID 26599973)
- [[Goserelin co-treated with bicalutamide] affects androgen metabolic process] which results in decreased abundance of the compound, in Serum (PMID 24323034)
- [[Goserelin co-treated with Dutasteride] affects androgen metabolic process] which results in decreased abundance of the compound, in Serum (PMID 24323034)
- [[Goserelin co-treated with Dutasteride] affects androgen metabolic process] which results in increased abundance of the compound, in Prostate (PMID 24323034)
- [[Goserelin co-treated with Dutasteride co-treated with bicalutamide] affects androgen metabolic process] which results in decreased abundance of the compound, in Serum (PMID 24323034)
- [[Goserelin co-treated with Dutasteride co-treated with bicalutamide] affects androgen metabolic process] which results in increased abundance of the compound, in Prostate (PMID 24323034)
- [[Goserelin co-treated with Dutasteride co-treated with bicalutamide co-treated with Ketoconazole] affects androgen metabolic process] which results in decreased abundance of the compound, in Serum (PMID 24323034)
- [[Goserelin co-treated with Dutasteride co-treated with bicalutamide co-treated with Ketoconazole] affects androgen metabolic process] which results in increased abundance of the compound, in Prostate (PMID 24323034)
- [indopan analog results in decreased androgen metabolic process] which results in decreased metabolism of the compound, in Microsomes, Liver (PMID 26599973)
- [indopan results in decreased androgen metabolic process] which results in decreased metabolism of the compound, in Microsomes, Liver (PMID 26599973)
- [N,N-diallyl-5-methoxytryptamine results in decreased androgen metabolic process] which results in decreased metabolism of the compound, in Microsomes, Liver (PMID 26599973)
- [N,N-diisopropyltryptamine analog results in decreased androgen metabolic process] which results in decreased metabolism of the compound, in Microsomes, Liver (PMID 26599973)
- [Rifampin results in increased androgen metabolic process] which results in increased hydroxylation of the compound, in Hepatocytes, Cell Line, Tumor (PMID 18347083)
- [Saquinavir results in decreased androgen metabolic process] which results in decreased metabolism of the compound, in Microsomes, Liver (PMID 26599973)
- [Tryptamines analog results in decreased androgen metabolic process] which results in decreased metabolism of the compound, in Microsomes, Liver (PMID 26599973)
- [Verapamil results in decreased androgen metabolic process] which results in decreased metabolism of the compound, in Microsomes, Liver (PMID 26599973)
- Atrazine affects the reaction [the compound results in increased androgen receptor signaling pathway] (PMID 19368227)
- bentazone inhibits the reaction [the compound results in increased androgen receptor signaling pathway] (PMID 19368227)
- Chlorpropham inhibits the reaction [the compound results in increased androgen receptor signaling pathway] (PMID 19368227)
- Diuron inhibits the reaction [the compound results in increased androgen receptor signaling pathway] (PMID 19368227)
- Flutamide inhibits the reaction [the compound results in increased androgen receptor signaling pathway] (PMID 19368227)
- isoproturon inhibits the reaction [the compound results in increased androgen receptor signaling pathway] (PMID 19368227)
- Linuron inhibits the reaction [the compound results in increased androgen receptor signaling pathway] (PMID 19368227)
- Pentachlorophenol inhibits the reaction [the compound results in increased androgen receptor signaling pathway] (PMID 19368227)
- Simazine promotes the reaction [the compound results in increased androgen receptor signaling pathway] (PMID 19368227)
- the compound results in increased androgen receptor signaling pathway (PMID 19368227)
- Trifluralin inhibits the reaction [the compound results in increased androgen receptor signaling pathway] (PMID 19368227)
- 2-aminoethoxydiphenyl borate inhibits the reaction [the compound results in increased apoptotic DNA fragmentation], in Neurons, Cell Line, Tumor (PMID 16803879)
- the compound results in decreased apoptotic DNA fragmentation, in Seminiferous Tubules, Spermatocytes (PMID 9215313)
- the compound results in decreased apoptotic DNA fragmentation, in Seminiferous Tubules, Spermatids (PMID 9215313)
- the compound results in decreased apoptotic DNA fragmentation, in Seminiferous Tubules (PMID 8316250)
- the compound results in decreased apoptotic DNA fragmentation, in Testis, Germ Cells (PMID 9661638)
- the compound results in increased apoptotic DNA fragmentation, in Neurons, Cell Line, Tumor (PMID 16803879)
- xestospongin C inhibits the reaction [the compound results in increased apoptotic DNA fragmentation], in Neurons, Cell Line, Tumor (PMID 16803879)
- 3',5'-dichloro-2-hydroxy-2-methylbut-3-enanilide inhibits the reaction [the compound results in increased apoptotic nuclear changes], in Prostate, Cell Line, Tumor (PMID 31152826)
- prochloraz inhibits the reaction [the compound results in increased apoptotic nuclear changes], in Prostate, Cell Line, Tumor (PMID 31152826)
- the compound results in increased apoptotic nuclear changes, in Prostate, Cell Line, Tumor (PMID 31152826)
- vinclozolin inhibits the reaction [the compound results in increased apoptotic nuclear changes], in Prostate, Cell Line, Tumor (PMID 31152826)
- 2-aminoethoxydiphenyl borate inhibits the reaction [the compound results in increased apoptotic process], in Neurons, Cell Line, Tumor (PMID 16803879)
- the compound promotes the reaction [FASLG protein results in increased apoptotic process], in Th2 Cells, Cells, Cultured (PMID 10455518)
- the compound results in decreased apoptotic process, in Seminiferous Tubules, Spermatocytes (PMID 9215313)
- the compound results in decreased apoptotic process, in Seminiferous Tubules, Spermatids (PMID 9215313)
- the compound results in decreased apoptotic process, in Ovary, Cells, Cultured (PMID 15474077)
- the compound results in decreased apoptotic process, in Testis, Germ Cells (PMID 9661638)
- the compound results in increased apoptotic process, in Mammary Glands, Human, Cell Line, Tumor (PMID 16038899)
- the compound results in increased apoptotic process, in Neurons, Cell Line, Tumor (PMID 16803879)
- xestospongin C inhibits the reaction [the compound results in increased apoptotic process], in Neurons, Cell Line, Tumor (PMID 16803879)
- [Fluconazole affects C21-steroid hormone metabolic process] which results in decreased abundance of the compound, in Adrenal Cortex, Cell Line, Tumor (PMID 23038793)
- [Fluconazole affects C21-steroid hormone metabolic process] which results in decreased abundance of the compound, in Adrenal Cortex, Cell Line (PMID 23038793)
- [Ketoconazole affects C21-steroid hormone metabolic process] which results in decreased abundance of the compound, in Adrenal Cortex, Cell Line, Tumor (PMID 23038793)
- 2-aminoethoxydiphenyl borate inhibits the reaction [the compound results in increased calcium-mediated signaling], in Neurons, Cell Line, Tumor (PMID 16803879)
- the compound affects calcium-mediated signaling, in Neutrophils, Cells, Cultured (PMID 20589735)
- the compound promotes the reaction [ITPR1 protein results in increased calcium-mediated signaling], in Neurons, Cell Line, Tumor (PMID 16803879)
- the compound results in increased calcium-mediated signaling, in Neurons, Cell Line, Tumor (PMID 16803879)
- xestospongin C inhibits the reaction [the compound results in increased calcium-mediated signaling], in Neurons, Cell Line, Tumor (PMID 16803879)
- Flutamide inhibits the reaction [the compound inhibits the reaction [APP protein modified form results in increased cell death]], in Cerebellar Cortex, Neurons, Cells, Cultured (PMID 15190103)
- [FSHB protein co-treated with the compound] results in decreased cell death, in Sertoli Cells, Cells, Cultured (PMID 18667755)
- [FSHB protein co-treated with the compound] results in decreased cell death, in Spermatogonia, Cells, Cultured (PMID 18667755)
- [the compound co-treated with Tretinoin] results in increased cell death, in Lung, Cell Line, Tumor (PMID 26498558)
- the compound inhibits the reaction [APP protein modified form results in increased cell death], in Cerebellar Cortex, Neurons, Cells, Cultured (PMID 15190103)
- [the compound results in increased activity of AR protein] inhibits the reaction [APP protein modified form results in increased cell death], in Cerebellar Cortex, Neurons, Cells, Cultured (PMID 15190103)
- Anastrozole inhibits the reaction [the compound results in increased cell population proliferation], in Breast, Cell Line, Tumor (PMID 16263272)
- [FSHB protein co-treated with the compound] results in increased cell population proliferation, in Spermatogonia, Cells, Cultured (PMID 18667755)
- Fulvestrant inhibits the reaction [the compound results in increased cell population proliferation], in MCF-7 Cells (PMID 30817981)
- Fulvestrant inhibits the reaction [the compound results in increased cell population proliferation], in Mammary Glands, Human, Cell Line, Tumor (PMID 30817981)
- Letrozole inhibits the reaction [the compound results in increased cell population proliferation], in Mammary Glands, Human, Cell Line, Tumor (PMID 20054642, 30817981)
- Letrozole inhibits the reaction [the compound results in increased cell population proliferation], in Breast, Cell Line, Tumor (PMID 16263272)
- Letrozole inhibits the reaction [the compound results in increased cell population proliferation], in MCF-7 Cells (PMID 30817981)
- Sorafenib inhibits the reaction [the compound results in increased cell population proliferation], in Mammary Glands, Human, Cell Line, Tumor (PMID 20054642)
- Tamoxifen inhibits the reaction [the compound results in increased cell population proliferation], in Breast, Cell Line, Tumor (PMID 16263272)
- the compound inhibits the reaction [[Norethindrone Acetate co-treated with Estradiol] results in increased cell population proliferation], in Mammary Glands, Human, Stromal Cells (PMID 17108847)
- the compound inhibits the reaction [[Norethindrone Acetate co-treated with Estradiol] results in increased cell population proliferation], in Mammary Glands, Human, Epithelial Cells (PMID 17108847)
- the compound results in increased cell population proliferation, in Mammary Glands, Human, Cell Line, Tumor (PMID 20054642, 30817981, 8809200)
- the compound results in increased cell population proliferation, in Breast, Cell Line, Tumor (PMID 16263272)
- the compound results in increased cell population proliferation, in Tumor Cells, Cultured (PMID 21468052)
- the compound results in increased cell population proliferation, in MCF-7 Cells (PMID 22138011, 30817981)
- YM 511 inhibits the reaction [the compound results in increased cell population proliferation], in Mammary Glands, Human, Cell Line, Tumor (PMID 8809200)
- the compound affects cellular metabolic process, in Prostate, Epithelial Cells, Spheroids, Cellular (PMID 34719554)
- [the compound affects cellular metabolic process] which results in increased abundance of Adenosine Triphosphate, in Prostate, Epithelial Cells, Spheroids, Cellular (PMID 34719554)
- [Linoleic Acid co-treated with the compound] results in increased lipid biosynthetic process, in Sebaceous Glands, Cell Line (PMID 21457203)
- the compound results in increased lipid catabolic process, in Abdominal Fat (PMID 3312052)
- the compound results in decreased membrane lipid catabolic process, in Neutrophils, Cells, Cultured (PMID 20589735)
- [the compound results in increased stromal-epithelial cell signaling involved in prostate gland development] which results in increased negative regulation of apoptotic process, in Prostate, Epithelial Cells, Cell Line, Transformed (PMID 33359661)
- [the compound results in increased stromal-epithelial cell signaling involved in prostate gland development] which results in increased negative regulation of mitotic cell cycle, in Prostate, Epithelial Cells, Cell Line, Transformed (PMID 33359661)

Compound: Testosterone (MeSH D013739)
